Transcription factor: CREB1 (cAMP responsive element binding protein 1) (part 2 of 2)
Species: Homo sapiens
Database: CollecTRI
Content: signed transcription factor to target gene interactions collected from curated and text-mined resources

Activated targets, continued:
- RPS27A: ExTRI, NTNU curated; PMID 24646001
- SOX9: ExTRI, NTNU curated, Pavlidis2021, TRRUST; PMID 17289023
- HERPUD1: TFactS; PMID 14973073
- PBK: ExTRI, NTNU curated (sign from the factor's usual mode); PMID 16171862
- LTBP1: ExTRI, NTNU curated; PMID 18508077
- HSPA5: ExTRI, NTNU curated, Pavlidis2021 (sign from the factor's usual mode); PMID 12871976
- GABARAP: TFactS; PMID 14973073
- STING1: Pavlidis2021; PMID 27835584
- PER2: ExTRI, NTNU curated (sign from the factor's usual mode); PMID 17854385
- CDKN2A: HTRI (sign from the factor's usual mode); PMID 19340300
- PPP2CA: ExTRI, NTNU curated, TRRUST; PMID 17526027, 19155497, 19750005
- MSTN (myostatin): ExTRI, NTNU curated (sign from the factor's usual mode); PMID 24064350
- TYR: ExTRI, NTNU curated; PMID 17083486
- CYP2E1: ExTRI, NTNU curated; PMID 24373582
- CRTC1: TRRUST (sign from the factor's usual mode); PMID 17334997
- BIRC3: ExTRI, NTNU curated; PMID 20959404
- APEX1: ExTRI, GEREDB, NTNU curated; PMID 17938202, 20573957
- BDKRB2: ExTRI, NTNU curated, TRRUST (sign from the factor's usual mode); PMID 15632413
- LGALS8: TFactS; PMID 14973073
- TGFBR2: ExTRI, NTNU curated; PMID 10567368, 20629536
- SLC22A8: ExTRI, GEREDB, NTNU curated, TRRUST; PMID 16809478
- MEIS1 (Meis homeobox 1): ExTRI, GEREDB, NTNU curated; PMID 19620287
- PTPA: NTNU curated (sign from the factor's usual mode); PMID 22827437
- ENTPD1: Pavlidis2021; PMID 20178980
- CASP8: TRRUST; PMID 18342014
- MMP9: ExTRI, NTNU curated; PMID 18028425
- CYP11B1 (cytochrome P450 family 11 subfamily B member 1): TRRUST (sign from the factor's usual mode); PMID 11196473
- CD68: ExTRI, GEREDB, NTNU curated; PMID 14754893
- RFC3: Pavlidis2021; PMID 25541153
- MRPS18B: IntAct (sign from the factor's usual mode); PMID 24315104
- CD86: ExTRI, GEREDB, NTNU curated; PMID 12603604
- NGF: ExTRI, NTNU curated (sign from the factor's usual mode); PMID 15135217
- ARMCX1: ExTRI, GEREDB, NTNU curated; PMID 20398052
- IL6: CytReg, ExTRI, GEREDB, NTNU curated, TRRUST; PMID 11701462, 15467434, 16424113, 17495236, 18617614, 19162127, 19342597, 20100571, 20160059, 21209948, 23874122, 8725624
- USF1: ExTRI, NTNU curated; PMID 18625721
- FOXP3 (forkhead box P3): ExTRI, GEREDB, IntAct, NTNU curated; PMID 17591856, 24298014
- STAT4: ExTRI, NTNU curated; PMID 16301617
- ZNF667: ExTRI, NTNU curated (sign from the factor's usual mode); PMID 20488243
- PLAU: TRRUST (sign from the factor's usual mode); PMID 11776974
- WNT10B: ExTRI, NTNU curated; PMID 18957421
- CYP1B1: ExTRI, GEREDB, NTNU curated (sign from the factor's usual mode); PMID 16567417
- LY6K: ExTRI, NTNU curated; PMID 22988241
- RAB18: ExTRI, NTNU curated; PMID 23471881
- CD4: ExTRI, NTNU curated, TFactS, TRRUST; PMID 9765424
- PITX2: Pavlidis2021 (sign from the factor's usual mode); PMID 18424556
- BTG2 (BTG anti-proliferation factor 2): ExTRI, NTNU curated; PMID 22607375
- ODC1: TRRUST (sign from the factor's usual mode); PMID 1356108
- SMN2: ExTRI, GEREDB, NTNU curated; PMID 14742439, 20739549
- PPARGC1A: ExTRI, GEREDB, NTNU curated, SIGNOR; PMID 11557984, 15653680, 17018277, 17451429, 19583954, 20359506, 21156859, 22980225
- OGA: ExTRI (sign from the factor's usual mode); PMID 17720252, 17905638
- ZNF461: GEREDB; PMID 12697699
- PRKCE: ExTRI, NTNU curated (sign from the factor's usual mode); PMID 17202284
- CYP11A1: ExTRI, GEREDB, NTNU curated, TRRUST; PMID 11057754, 11864972, 12530631, 17213386
- TP53 (tumor protein p53): Pavlidis2021; PMID 19930465
- PDE4B: GEREDB (sign from the factor's usual mode); PMID 12065634
- BCL2L11: TRRUST (sign from the factor's usual mode); PMID 20367563
- PPARGC1B: ExTRI, GEREDB, NTNU curated; PMID 19252502, 23300015
- SERPINE1: ExTRI, HTRI, NTNU curated (sign from the factor's usual mode); PMID 17721610, 18471910, 20136501
- IL10: CytReg, DoRothEA-A, ExTRI, HTRI, NTNU curated, SIGNOR, TRRUST; PMID 10540320, 12493739, 17202341, 18263767, 19564345, 21986577, 22116830, 22140263, 26408955
- KCNMA1: ExTRI, NTNU curated (sign from the factor's usual mode); PMID 19243452
- HBG2: Pavlidis2021; PMID 19861239
- POMC: ExTRI, GEREDB, NTNU curated, SIGNOR, TFactS; PMID 11081181, 15319449, 21586695, 24078059
- MMP2 (matrix metallopeptidase 2): ExTRI, NTNU curated, TRRUST; PMID 10506168, 15280448, 17258390, 19324884, 23799155
- REN: DoRothEA-A, ExTRI, GEREDB, HTRI, NTNU curated; PMID 11116131, 15857826, 22628303, 22645148, 8408633, 8645191, 8914017, 8999953, 9247737
- TRPC4: GEREDB; PMID 15229105
- FAM3B: ExTRI, GEREDB, NTNU curated; PMID 17962352
- TNFSF13: ExTRI, NTNU curated; PMID 21784102
- COX8A: IntAct (sign from the factor's usual mode); PMID 24315104
- PPM1D: GEREDB, TRRUST (sign from the factor's usual mode); PMID 19015127
- PRSS12: ExTRI, NTNU curated; PMID 24145027
- XPC (XPC complex subunit, DNA damage recognition and repair factor): ExTRI, NTNU curated, TRRUST (sign from the factor's usual mode); PMID 21507255
- POLD2: TRRUST (sign from the factor's usual mode); PMID 10978529
- NOLC1: DoRothEA-A, ExTRI, HTRI, NTNU curated, TRRUST; PMID 21266110
- SLC5A5: SIGNOR; PMID 34751390
- IL18BP (interleukin 18 binding protein): ExTRI, NTNU curated; PMID 22004899
- ASCL1: Pavlidis2021 (sign from the factor's usual mode); PMID 17124508
- TLR9: ExTRI, NTNU curated, TRRUST; PMID 15294971
- CHGB (chromogranin B): ExTRI, NTNU curated; PMID 16987240
- CIITA: ExTRI, NTNU curated; PMID 16818750
- PCK1: ExTRI, NTNU curated; PMID 10085123, 10854692, 11092886, 1655770, 16803882, 19583954, 20022930, 20137375, 20688914, 20797423, 21406501, 23058912 and 4 more
- PRL: ExTRI, NTNU curated, TRRUST; PMID 10406465, 11751586, 1337142, 17187171, 17925456, 9397971
- MGAM: ExTRI, NTNU curated (sign from the factor's usual mode); PMID 20425755
- FLT1: ExTRI, GEREDB, NTNU curated, TRRUST; PMID 7499271
- RARB: DoRothEA-A (sign from the factor's usual mode); PMID 2153268, 2164682, 7969156
- GAL: ExTRI, NTNU curated; PMID 24487089
- SLC2A3: ExTRI, NTNU curated; PMID 15054091, 23321477, 23493374
- NOS3: ExTRI, NTNU curated; PMID 16497991, 16651461
- TH (tyrosine hydroxylase): ExTRI, GEREDB, NTNU curated, TFactS, TRRUST; PMID 10407170, 11108136, 11238722, 15240392, 16452470, 16893419, 20367754, 9038229, 9645965
- SLC1A2: ExTRI, NTNU curated (sign from the factor's usual mode); PMID 22645130
- G6PD: GEREDB; PMID 17273168, 20103717
- LEP: ExTRI, GEREDB, NTNU curated (sign from the factor's usual mode); PMID 18787032, 20484458, 23056265
- STAT3: GEREDB (sign from the factor's usual mode); PMID 11134186
- SLC19A1: TRRUST (sign from the factor's usual mode); PMID 11078737
- ICAM1: ExTRI, NTNU curated; PMID 14754893
- GAD1 (glutamate decarboxylase 1): TFactS; PMID 14973073
- SEC63: TFactS; PMID 14973073
- VCAM1: GEREDB (sign from the factor's usual mode); PMID 16715652
- CRYAA: ExTRI, NTNU curated; PMID 16675956, 17467007
- IFNB1: ExTRI, NTNU curated (sign from the factor's usual mode); PMID 17296604
- FGF8: ExTRI, NTNU curated; PMID 24464787
- ID1: GEREDB (sign from the factor's usual mode); PMID 19212692
- ATF4: ExTRI, NTNU curated; PMID 15888447
- PER1: ExTRI, NTNU curated; PMID 12032351, 23699513, 24065704
- ZNF268: ExTRI, NTNU curated (sign from the factor's usual mode); PMID 16787922
- CCN5: ExTRI (sign from the factor's usual mode); PMID 17170219
- ATP6V1C1: TFactS; PMID 14973073
- MUC2: ExTRI, GEREDB, NTNU curated; PMID 16227528, 17646388, 20198339
- TOM1: TFactS; PMID 14973073
- MRM3: ExTRI, NTNU curated (sign from the factor's usual mode); PMID 12296377
- PKLR (pyruvate kinase L/R): ExTRI, NTNU curated (sign from the factor's usual mode); PMID 19406844
- SCG2: ExTRI, GEREDB, NTNU curated; PMID 10648883, 12581877
- MMP13: ExTRI, NTNU curated; PMID 22505473
- PTGES: TRRUST (sign from the factor's usual mode); PMID 20688046
- CR2: ExTRI, NTNU curated; PMID 11342636
- MSMB: TRRUST (sign from the factor's usual mode); PMID 9704017
- UGT8: DoRothEA-A, HTRI (sign from the factor's usual mode); PMID 15229398
- FRZB: ExTRI, NTNU curated; PMID 12813463
- CCND3: ExTRI, NTNU curated (sign from the factor's usual mode); PMID 18160048
- TAGLN: ExTRI, NTNU curated (sign from the factor's usual mode); PMID 11988486
- FST: ExTRI, NTNU curated, SIGNOR; PMID 15130492, 17482756
- CCL5: CytReg, TRRUST; PMID 11413310, 12388374, 7513046
- LAT: TFactS (sign from the factor's usual mode)
- TGFB3: CytReg, ExTRI, NTNU curated; PMID 16891311, 21308733, 23206300, 28148567
- NFKBIZ: GEREDB, Pavlidis2021; PMID 15527973
- CCL22: ExTRI, NTNU curated (sign from the factor's usual mode); PMID 18287226
- CEBPB: ExTRI, NTNU curated, SIGNOR; PMID 14593102, 19805133, 9199295
- S100P (S100 calcium binding protein P): ExTRI, NTNU curated; PMID 18636203, 20155429, 20890108
- PPARG: ExTRI, NTNU curated; PMID 22553076
- NGB: ExTRI, NTNU curated; PMID 23182882
- HBG1: ExTRI, NTNU curated; PMID 19861239, 22469229
- GZMB: ExTRI, NTNU curated (sign from the factor's usual mode); PMID 18724371
- GRIN1: ExTRI, NTNU curated (sign from the factor's usual mode); PMID 14720206, 15950782, 22035109
- MAT2A: ExTRI, NTNU curated; PMID 21247894
- YAP1: ExTRI, NTNU curated; PMID 23532963
- CBLIF: ExTRI (sign from the factor's usual mode); PMID 10567368
- SDC4: GEREDB (sign from the factor's usual mode); PMID 19212692
- CYP19A1: ExTRI, GEREDB, NTNU curated, Pavlidis2021, SIGNOR, TFactS, TRRUST; PMID 11850205, 12846424, 15955695, 16740737, 17596931, 19679653, 21212407, 23566437, 23846817, 9365194
- NKX2-5: GEREDB (sign from the factor's usual mode); PMID 19765572
- TNFSF13B: CytReg, ExTRI, NTNU curated; PMID 18334541
- ATF3: ExTRI, GEREDB, NTNU curated; PMID 18719024, 22607375
- CNTF: ExTRI, NTNU curated; PMID 23653362
- PITPNB: TFactS; PMID 14973073
- EGR1: ExTRI, NTNU curated; PMID 10391889, 16497989, 17631291, 18718863, 18814180
- IL17A (interleukin 17A): ExTRI, GEREDB, NTNU curated; PMID 15218177
- TG: ExTRI, NTNU curated; PMID 10976922
- NR5A2: ExTRI, GEREDB, NTNU curated, TRRUST; PMID 18191017
- ADM: TFactS; PMID 14973073
- DHX9: GEREDB (sign from the factor's usual mode); PMID 12851713
- CGA: ExTRI, NTNU curated, TFactS, TRRUST; PMID 10341006, 11014230, 11518798, 15637148, 21986493
- HMGCS2: ExTRI, NTNU curated; PMID 10026135
- INS: ExTRI, NTNU curated (sign from the factor's usual mode); PMID 10909971, 22554507
- NMNAT2: Pavlidis2021, TRRUST; PMID 22027994
- TNF: CytReg, ExTRI, GEREDB, NTNU curated; PMID 10551799, 20619468, 24038085, 9813054
- IL1B: CytReg; PMID 10383163, 24038085
- NDUFV1: IntAct (sign from the factor's usual mode); PMID 24315104
- ENO1: GEREDB (sign from the factor's usual mode); PMID 15970516
- ABCB1: ExTRI, NTNU curated; PMID 21054339, 23466342
- PLA2G4A: GEREDB; PMID 20203101
- CREB1: ExTRI, NTNU curated, TFactS; PMID 11870072, 8886030
- SLC15A1: GEREDB (sign from the factor's usual mode); PMID 16963449
- HPGD: TRRUST (sign from the factor's usual mode); PMID 10650939
- HLA-DOB: ExTRI, NTNU curated, TRRUST (sign from the factor's usual mode); PMID 12938212
- NECTIN2: ExTRI, NTNU curated, Pavlidis2021; PMID 16250013
- CACNA1S: TFactS
- GDA: ExTRI, NTNU curated, SIGNOR; PMID 21715638
- UCHL1: ExTRI, NTNU curated (sign from the factor's usual mode); PMID 21210816
- SMARCA1: ExTRI, NTNU curated (sign from the factor's usual mode); PMID 18243132
- SRSF10: TFactS; PMID 14973073
- AGT: ExTRI, NTNU curated; PMID 11108139
- GNRH2: HTRI (sign from the factor's usual mode); PMID 18599546
- NR4A3: ExTRI, GEREDB, NTNU curated, SIGNOR, TRRUST; PMID 10701778, 11830332, 14962944, 15949808, 16945922, 17596136, 17668895
- POU1F1: ExTRI, NTNU curated (sign from the factor's usual mode); PMID 1972784
- NPY: ExTRI, NTNU curated, TRRUST (sign from the factor's usual mode); PMID 12967770
- RGS2: ExTRI, NTNU curated (sign from the factor's usual mode); PMID 24106266
- PHOX2A: GEREDB; PMID 16330553
- PDYN (prodynorphin): GEREDB (sign from the factor's usual mode); PMID 19106229
- WARS2: IntAct (sign from the factor's usual mode); PMID 24315104
- USP22: Pavlidis2021; PMID 25607216
- NOS1: ExTRI, NTNU curated (sign from the factor's usual mode); PMID 10900019
- SMAD6: ExTRI, NTNU curated, TRRUST; PMID 14755548
- ACHE: ExTRI, NTNU curated (sign from the factor's usual mode); PMID 11312608
- GRIN2B: ExTRI, NTNU curated; PMID 15774772, 16313514, 22364833, 23012887
- TLR2: ExTRI, NTNU curated (sign from the factor's usual mode); PMID 17728249
- CYCS: ExTRI, NTNU curated; PMID 16908542, 18227154
- VEGFA: ExTRI, NTNU curated; PMID 17464208, 18471910
- NAGS: ExTRI, NTNU curated (sign from the factor's usual mode); PMID 22383952
- SLC20A1: TRRUST; PMID 11722845
- TAC1: ExTRI, NTNU curated; PMID 16515544
- PAX3: SIGNOR; PMID 21902831
- IL2RA: ExTRI, NTNU curated; PMID 15993752
- NEDD4L: ExTRI, NTNU curated (sign from the factor's usual mode); PMID 24147136
- IL32: CytReg, ExTRI, NTNU curated; PMID 20889550, 22413812
- PCNA: ExTRI, NTNU curated; PMID 12658356, 7721872
- ETV3: ExTRI, NTNU curated, Pavlidis2021, TRRUST; PMID 14754893
- SLC39A1: ExTRI, NTNU curated, TRRUST (sign from the factor's usual mode); PMID 19026724
- UXT: DoRothEA-A, HTRI, SIGNOR, TRRUST; PMID 17761951
- IFNA4: ExTRI, NTNU curated (sign from the factor's usual mode); PMID 16380379
- NR3C1: ExTRI, GEREDB, NTNU curated (sign from the factor's usual mode); PMID 20018896, 9259052
- ACSL4: ExTRI, NTNU curated, Pavlidis2021; PMID 23376217

Repressed targets (35):
- COXFA4 (cytochrome c oxidase associated subunit FA4): TFactS; PMID 14973073
- ANGPTL2 (angiopoietin like 2): TFactS; PMID 14973073
- CD1A (CD1a molecule): ExTRI, NTNU curated; PMID 17082618
- MDM2 (MDM2 proto-oncogene): ExTRI, NTNU curated; PMID 21295542
- CCL4 (C-C motif chemokine ligand 4): CytReg, ExTRI, NTNU curated; PMID 16443828, 18789903, 24038085
- SAA1 (serum amyloid A1): GEREDB; PMID 20444945
- CCND2 (cyclin D2): ExTRI, NTNU curated; PMID 16301994, 17043650
- GAP43 (growth associated protein 43): TFactS; PMID 14973073
- SFTPB (surfactant protein B): ExTRI, GEREDB, NTNU curated; PMID 11368910, 12161428
- DKK2 (dickkopf Wnt signaling pathway inhibitor 2): TFactS; PMID 14973073
- PDGFRA (platelet derived growth factor receptor alpha): ExTRI, GEREDB, NTNU curated; PMID 12130557
- THBS1 (thrombospondin 1): Pavlidis2021, TFactS; PMID 27281481
- SNAI2 (snail family transcriptional repressor 2): SIGNOR, TRRUST; PMID 15955695
- PRLHR (prolactin releasing hormone receptor): GEREDB; PMID 11923475
- CCNB1 (cyclin B1): GEREDB; PMID 19435810
- NR2F6 (nuclear receptor subfamily 2 group F member 6): SIGNOR, TRRUST; PMID 15955695
- CPD (carboxypeptidase D): TFactS; PMID 14973073
- CCNA2 (cyclin A2): ExTRI, GEREDB, NTNU curated; PMID 11160720, 12869629, 17325033, 19343785, 20857405, 8641461
- CSRP2 (cysteine and glycine rich protein 2): TFactS; PMID 14973073
- NR2F1 (nuclear receptor subfamily 2 group F member 1): SIGNOR, TRRUST; PMID 15955695
- ADARB1 (adenosine deaminase RNA specific B1): GEREDB; PMID 16504939
- MUSK (muscle associated receptor tyrosine kinase): ExTRI, NTNU curated; PMID 15964791
- C3 (complement C3): ExTRI, NTNU curated; PMID 21172805
- MCM5 (minichromosome maintenance complex component 5): ExTRI, NTNU curated; PMID 24038359
- GALNT1 (polypeptide N-acetylgalactosaminyltransferase 1): TFactS; PMID 14973073
- NDN (necdin, MAGE family member): ExTRI, NTNU curated; PMID 21862615
- PLAT (plasminogen activator, tissue type): DoRothEA-A, ExTRI, NTNU curated, Pavlidis2021, SIGNOR, TRRUST; PMID 11179965, 7543410, 8647095
- CHEK1 (checkpoint kinase 1): ExTRI, NTNU curated; PMID 24038359
- LORICRIN (loricrin cornified envelope precursor protein): ExTRI, GEREDB, NTNU curated; PMID 12200429
- JUN (Jun proto-oncogene, AP-1 transcription factor subunit): ExTRI, NTNU curated, TRRUST; PMID 10403485, 10471787, 2140898, 8647095
- TFAP2A (transcription factor AP-2 alpha): ExTRI, GEREDB, NTNU curated, TFactS; PMID 20805990
- KDR (kinase insert domain receptor): GEREDB; PMID 10864920
- ARPC3 (actin related protein 2/3 complex subunit 3): TFactS; PMID 14973073
- SNAI1 (snail family transcriptional repressor 1): SIGNOR, TRRUST; PMID 15955695
- PLK4 (polo like kinase 4): ExTRI, NTNU curated; PMID 15967108
